MNXR182834: TrnRxn_cpd26291

Reaction: cobalt dichloride (MNXM123887) [side 1] = cobalt dichloride (MNXM123887) [side 2]
Mass and charge balanced. Transport between compartments.
Compounds:
- cobalt dichloride (MNXM123887; chebi:35696), Cl2Co, charge 0, SMILES [Cl-].[Cl-].[Co+2]

The same reaction in each source database:
- ModelSEED rxn39231 (TrnRxn_cpd26291): CoCl2 [inside] = CoCl2 [outside]
